Reaction: H2O + 6'-Carboxyfluorescein-dArCdAdA-6-carboxytetramethylrhodamine <-> 2'-dAdA-6-Carboxytetramethylrhodamine + 6-Carboxyfluorescein-dArC-3'-phosphate (SABIO-RK)
MetaNetX Reaction: MNXR172253